Pathway: protoporphyrin-IX biosynthesis
Organism: Trichodesmium erythraeum (strain IMS101)

Class: Porphyrin-containing compound metabolism

Sub-pathway: 5-aminolevulinate from L-glutamyl-tRNA(Glu)
Step 1 of 2: Glutamyl-tRNA reductase, gene hemA (Tery_0949), UniProt Q117I4, EC 1.2.1.70
  (S)-4-amino-5-oxopentanoate + tRNA(Glu) + NADP(+) = L-glutamyl-tRNA(Glu) + NADPH + H(+) [RHEA:12344]
  Function: Catalyzes the NADPH-dependent reduction of glutamyl-tRNA(Glu) to glutamate 1-semialdehyde (GSA).
  Evidence for the pathway: by sequence model
Step 2 of 2: Glutamate-1-semialdehyde 2,1-aminomutase, gene hemL (Tery_2741), UniProt Q110Z9, EC 5.4.3.8
  (S)-4-amino-5-oxopentanoate = 5-aminolevulinate [RHEA:14265]
  Cofactors: pyridoxal 5'-phosphate
  Location: Cytoplasm
  Evidence for the pathway: by sequence model

Sub-pathway: coproporphyrinogen-III from 5-aminolevulinate
Step 4 of 4: Uroporphyrinogen decarboxylase, gene hemE (Tery_1714), UniProt Q114U6, EC 4.1.1.37
  uroporphyrinogen III + 4 H(+) = coproporphyrinogen III + 4 CO2 [RHEA:19865]
  Location: Cytoplasm
  Evidence for the pathway: by sequence model
